Pathway figure: Why stress is BAD for cancer patients
Paper: Why stress is BAD for cancer patients. Archana S. Nagaraja, et al. J Clin Invest. 2013 Feb 1;123(2):558-560. PMC3561841, F1
Text mining of the figure suggests these Homo sapiens genes: PTEN, BAD, MYC

Caption: (A) In an androgen-independent Pten mutant model, signaling through the adrenergic receptor led to phosphorylation (and inactivation) of the proapoptotic molecule BAD, promoting survival of prostate cancer cells. (B) In an androgen-dependent model, stress signaling blocked apoptosis by the PKA/BAD pathway and contributed to androgen therapy resistance.
